Organism: Arabidopsis thaliana
Source: AraCyc PMN 17

Steps:
1. a [glycerolipid]-α-linolenate + H2O => α-linolenate + a glycerolipid + H+ (EC 3.1.1.4)
   no enzyme is linked to this step in the database
2. α-linolenate + dioxygen => 9(S)-HpOTre (EC 1.13.11.58)
   enzyme: linolenate 9S-lipoxygenase, encoded by LOX1 (AT1G55020); evidence: PMID 18949503, 17369372, 7567995. Note: The Arabidopsis genome has six predicted lipoxygenases. In vitro enzyme assay indicated that AtLOX-1 and AtLOX-5 are 9S-lipoxygenases which oxygenated both linoleate and linolenate with similar activities, whereas AtLOX-2, AtLOX-3, AtLOX-4 and AtLOX-6 are 13S-lipoxygenases with preferred activities towards linolenate [PMID 18949503]. Gene expression analysis suggested a role in lateral root development for AtLOX-1 and ATLOX-5 [PMID 17369372]. The absence of wound-induced jasmonic acid accumulation in LOX2 antisense plants indicated LOX2 is required for jasmonic acid synthesis [PMID 7567995].
   enzyme: linolenate 9S-lipoxygenase, encoded by LOX5 (AT3G22400); located in chloroplast; evidence: PMID 18949503, 17369372, 7567995. Note: The Arabidopsis genome has six predicted lipoxygenases. In vitro enzyme assay indicated that AtLOX-1 and AtLOX-5 are 9S-lipoxygenases which oxygenated both linoleate and linolenate with similar activities, whereas AtLOX-2, AtLOX-3, AtLOX-4 and AtLOX-6 are 13S-lipoxygenases with preferred activities towards linolenate [PMID 18949503]. Gene expression analysis suggested a role in lateral root development for AtLOX-1 and ATLOX-5 [PMID 17369372]. The absence of wound-induced jasmonic acid accumulation in LOX2 antisense plants indicated LOX2 is required for jasmonic acid synthesis [PMID 7567995].
3. 9(S)-HpOTre + dioxygen => 9,16-DiHpOTrE (EC 1.13.11.33)
   no enzyme is linked to this step in the database
4. dioxygen + α-linolenate => 13(S)-HpOTre (EC 1.13.11.12)
   enzyme: linolenate 13S-lipoxygenase, encoded by LOX4 (AT1G72520), LOX3 (AT1G17420); evidence: PMID 18949503, 17369372, 7567995. Note: The Arabidopsis genome has six predicted lipoxygenases. In vitro enzyme assay indicated that AtLOX-1 and AtLOX-5 are 9S-lipoxygenases which oxygenated both linoleate and linolenate with similar activities, whereas AtLOX-2, AtLOX-3, AtLOX-4 and AtLOX-6 are 13S-lipoxygenases with preferred activities towards linolenate [PMID 18949503]. Gene expression analysis suggested a role in lateral root development for AtLOX-1 and ATLOX-5 [PMID 17369372]. The absence of wound-induced jasmonic acid accumulation in LOX2 antisense plants indicated LOX2 is required for jasmonic acid synthesis [PMID 7567995].
   enzyme: linolenate 13S-lipoxygenase, encoded by LOX2 (AT3G45140), LOX6 (AT1G67560); located in chloroplast; evidence: PMID 18949503, 17369372, 7567995. Note: The Arabidopsis genome has six predicted lipoxygenases. In vitro enzyme assay indicated that AtLOX-1 and AtLOX-5 are 9S-lipoxygenases which oxygenated both linoleate and linolenate with similar activities, whereas AtLOX-2, AtLOX-3, AtLOX-4 and AtLOX-6 are 13S-lipoxygenases with preferred activities towards linolenate [PMID 18949503]. Gene expression analysis suggested a role in lateral root development for AtLOX-1 and ATLOX-5 [PMID 17369372]. The absence of wound-induced jasmonic acid accumulation in LOX2 antisense plants indicated LOX2 is required for jasmonic acid synthesis [PMID 7567995].
   follows step 1
5. 13(S)-HpOTre + glutathione => 13(S)-HOTrE(α) + H2O + glutathione disulfide (EC 1.11.1.12)
   no enzyme is linked to this step in the database
6. 9(S)-HpOTre + glutathione => 9-HOTrE + H2O + glutathione disulfide (EC 1.11.1.12)
   no enzyme is linked to this step in the database
   follows step 2
7. α-linolenate + dioxygen + a reduced [NADPH-hemoprotein reductase] => 12,13-DiHODE + an oxidized [NADPH-hemoprotein reductase] (EC 1.14.14)
   no enzyme is linked to this step in the database
   follows step 1

Genes (6): LOX1, LOX5, LOX4, LOX2, LOX6, LOX3

This is the pathway α-linolenate metabolites biosynthesis

Identifier: PWY-8398
Pathway class: Icosanoid Metabolism
Linked pathways: a [glycerolipid]-α-linolenate -> α-linolenate biosynthesis I (plants and red algae)
References: PMID 25486530

Summary:
Supporting evidence for this pathway in Arabidopsis thaliana col: This pathway is on the list of Accept-If-Predicted Pathways (AIPP) generated for the COMET project, which includes pathways that are present widely throughout the plant kingdom. The AIPP list contains pathways that are automatically accepted if they are predicted for any plant species database. However, AIPP pathways are not automatically imported into databases if they are not predicted by the Pathologic program. Summary from MetaCyc: Polyunsaturated fatty acids (PUFA) can be oxygenated either enzymatically or in free radical-mediated reactions into hundreds of oxygenated species including regio- and stereo-isomers of mono- and poly-hydroxy-, hydroperoxy-, epoxy- and oxo-fatty acids, prostanoids, isoprostanes, and leukotrienes, which act as mediators of cellular processes. The best-studied classes of these oxygenated mediators are the icosanoids (sometimes spelled eicosanoids), whose name is derived from the ancient Greek word eikosi, which means twenty, to signify the 20 carbons in these compounds. The icosanoids are derived from the 20-carbon PUFAs arachidonate (AA; 20:4n-6), icosapentaenoate (EPA; 20:5n-3) and di-homo-γ-linolenate (DGLA; 20:3n-6). Additional fatty acids are also oxygenated to yield bioactive products, including the the 18-carbon PUFAs linoleate (LA; 18:2n-6) and α-linolenate (ALA; 18:3n-3) and the 22-carbon PUFAs docosapentaenoate (DPA; 22:5n-3) and docosahexaenoate (DHA; 22:6n-3). Strictly speaking, the derivatives of such acids should be named octadecanoids (for C18 compounds) and docosanoids (for 22 carbon compounds), though these compounds are often included in the icosanoids, making the definition broader than initially intended. In mammals icosanoids and related mediators mediate a wide array of critical biological processes such as ovulation, initiation of labor, bone metabolism, nerve growth and development, wound healing, kidney function, blood-vessel tone, blood coagulation, immune responses, and inflammation. Despite the great importance of these compounds, mammals are not able to form a double bond at either the n-3 or n-6 position of a fatty acyl chain and must rely entirely on dietary intake for PUFAs [PMID 25486530]. Three main enzyme families act on PUFAs. The first one is EC 1.14.99.1 (the COX-1 and COX-2 enzymes), which possess dual cyclooxygenase and peroxidase activities and catalyze the oxidative cyclization of PUFAs to prostaglandin H1, prostaglandin H2, or prostaglandin H3 (depending on the starting PUFA), which are subsequently converted to a variety of prostanoids and thromboxanes by cell-specific terminal synthases and isomerases. The second family is the lipoxygenases (LOX), which catalyze the stereoselective insertion of molecular oxygen into PUFA with the formation of hydroperoxy fatty acids that are subsequently reduced to the corresponding hydroxy-fatty acids. The lipoxygenases are divided into three main form depneding on the carbon at which they oxygenate arachidonate: EC 1.13.11.34, EC 1.13.11.31, and EC 1.13.11.33. The third family is cytochrome P450 monooxygenases that catalyzes the hydroxylation and/or epoxygenation of PUFAs. In addition to producing LOX-like monohydroxy fatty acids, CYP can add a hydroxyl moiety to the ω-carbons of PUFA to form a unique class of omega-hydroxylated fatty acids (e.g. 20-hydroxyarachidonate). The epoxides that are formed by these enzymes can be hydrolyzed to the corresponding dihydroxyfatty acids by EC 3.3.2.10 (sEH).
